Organism: Homo sapiens
Category: Metabolic

Proteins:
Solute carrier organic anion transporter family member 1B1 (SLCO1B1, Q9Y6L6)

Compounds and other labels in the diagram:
Gadofosveset trisodium; Gadolinium; Liver

Description:
Gadofosveset trisodium is an intravenous contrast agent used with magnetic resonance angiography(MRA), which is a non-invasive way of imaging blood vessels. The agent allows for the vascular system to be imaged more clearly by the MRA. In this way, Gadofosveset trisodium is used to help diagnose certain disorders of the heart and blood vessels. Gadofosveset trisodium is indicated for use as a contrast agent in magnetic resonance angiography (MRA) to evaluate aortoiliac occlusive disease (AIOD) in adults with known or suspected peripheral vascular disease. Gadofosveset binds reversibly to endogenous serum albumin resulting in longer vascular residence time than non-protein binding contrast agents. The binding to serum albumin also increases the magnetic resonance relaxivity of gadofosveset and decreases the relaxation time (Tl) of water protons resulting in an increase in signal intensity (brightness) of blood. Gadofosveset does not undergo measurable metabolism.

References:
PMID 29126136

Pathway: Gadofosveset trisodium Metabolism (PW128540)